GBF2 regulon
Arabidopsis thaliana, AGRIS AtRegNet

Regulator gene: AT4G01120, G-box binding factor 2

Targets (2):
- BGLU46 (AT1G61820), beta glucosidase 46: direct, Taylor-Teeples et al. 2014, PMID 25533953
- IRX9 (AT2G37090), Nucleotide-diphospho-sugar transferases superfamily protein: direct, Taylor-Teeples et al. 2014, PMID 25533953
